A human disease entry

This disease is Anti-glomerular basement membrane (GBM) disease.
KEGG disease H01721
Also called: Goodpasture syndrome
Category: Immune system disease

Goodpasture syndrome (GS), or anti-glomerular basement membrane (anti-GBM) disease, is a rare and organ-specific autoimmune disease defined by anti-GBM antibody-mediated damage (mainly immunoglobulin G-1) resulting in progressive crescentic glomerulonephritis and, frequently, diffuse pulmonary alveolar hemorrhage. Clinically, GS is characterized by pulmonary hemorrhage and renal failure, although the clinical spectrum may range from only mild symptoms to a relentless and finally lethal outcome. This disease accounts for 10-20% of the patients with acute renal failure following a rapidly progressive glomerulonephritis. The disease is caused by an autoimmune response against the non-collagenase domain of the alpha 3 chain of type IV collagen [alpha3(IV)NC1], found in the glomerular and alveolar basement membranes. Without prompt diagnosis and treatment, the disease can lead to bleeding in the lungs, kidney failure, and even death. Early and intensive treatment with plasmapheresis and immunosuppression with systemic corticosteroids pending results of diagnostic testing, and later cyclophosphamide, is often beneficial, with 90% of patients surviving the acute presentation of GS.

## Classification
Human diseases in ICD-11 classification > 21 Symptoms, signs or clinical findings, not elsewhere classified > Symptoms, signs or clinical findings of the genitourinary system > Clinical findings in specimens from the urinary system > MF85  Anti-glomerular basement membrane antibody mediated disease

## Comment
Autoantigen:
COL4A3 [HSA:1285] [KO:K06237]
See also H01688 Rapidly progressive glomerulonephritis (RPGN).

## Cross-references
ICD-11: MF85
MeSH: D019867

## References
Ooi JD et al. Advances in the pathogenesis of Goodpasture's disease: from epitopes to autoantibodies to effector T cells. J Autoimmun 31:295-300 (2008) doi:10.1016/j.jaut.2008.04.005
Chan AL et al. Cutting edge issues in Goodpasture's disease. Clin Rev Allergy Immunol 41:151-62 (2011) doi:10.1007/s12016-010-8222-2
Dammacco F et al. Goodpasture's disease: a report of ten cases and a review of the literature. Autoimmun Rev 12:1101-8 (2013) doi:10.1016/j.autrev.2013.06.014
Greco A et al. Goodpasture's syndrome: a clinical update. Autoimmun Rev 14:246-53 (2015) doi:10.1016/j.autrev.2014.11.006
